A KEGG ortholog group

[Reactions catalysed]
- Hydrochloric acid + Hydroquinone + Glutathione disulfide <=> Chlorohydroquinone + 2 Glutathione (R05267)
- 2,5-Dichlorohydroquinone + 2 Glutathione <=> Chlorohydroquinone + Glutathione disulfide + Hydrochloric acid (R05269)

[Pathways]
- Chlorocyclohexane and chlorobenzene degradation (map00361)
- Metabolic pathways (map01100)
- Microbial metabolism in diverse environments (map01120)

This ortholog is 2,5-dichlorohydroquinone reductive dechlorinase.
KEGG ortholog K15239
Symbol: linD
EC: 2.5.1.-

[References]
- Miyauchi K et al. Cloning and sequencing of a 2,5-dichlorohydroquinone reductive dehalogenase gene whose product is involved in degradation of gamma-hexachlorocyclohexane by Sphingomonas paucimobilis. J Bacteriol 180:1354-9 (1998) PMID:9515900
- Nagata Y et al. Complete analysis of genes and enzymes for gamma-hexachlorocyclohexane degradation in Sphingomonas paucimobilis UT26. J Ind Microbiol Biotechnol 23:380-390 (1999) doi:10.1038/sj/jim/2900736
